Organism: Hyphomonas neptunium ATCC 15444
Source: RegPrecise 3
Regulator type: RNA regulatory element
Size: 2 genes in 1 operons
Method: comparative genomics reconstruction; positions are relative to the first gene's start codon

Regulated operons:
- PF08818-thiC. Element: GCATATCCGAGGGGT... at -93 (score 63.5). Genes: PF08818 (HNE_3337): Protein of unknown function DUF1801; thiC (HNE_3338): Thiamin biosynthesis protein ThiC.

Regulon: TPP regulon
Biological process: Thiamine biosynthesis
Effector: Thiamine pyrophosphate
Regulator family: RF00059
Regulog: TPP - Rhodobacterales
